L-valine biosynthesis in Buchnera aphidicola subsp. Melaphis rhois

Class: Amino-acid biosynthesis

Sub-pathway: L-valine from pyruvate
Step 2 of 4: Ketol-acid reductoisomerase (NADP(+)), gene ilvC, UniProt Q9RQ47, EC 1.1.1.86
  (2R)-2,3-dihydroxy-3-methylbutanoate + NADP(+) = (2S)-2-acetolactate + NADPH + H(+) [RHEA:22068]
  (2R,3R)-2,3-dihydroxy-3-methylpentanoate + NADP(+) = (S)-2-ethyl-2-hydroxy-3-oxobutanoate + NADPH + H(+) [RHEA:13493]
  Cofactors: Mg(2+)
  Evidence for the pathway: by sequence model
Step 3 of 4: Dihydroxy-acid dehydratase, gene ilvD, UniProt Q9RQ48, EC 4.2.1.9
  (2R)-2,3-dihydroxy-3-methylbutanoate => 3-methyl-2-oxobutanoate + H2O [RHEA:24809]
  (2R,3R)-2,3-dihydroxy-3-methylpentanoate => (S)-3-methyl-2-oxopentanoate + H2O [RHEA:27694]
  Cofactors: [2Fe-2S] cluster, Mg(2+)
  Function: Functions in the biosynthesis of branched-chain amino acids. Catalyzes the dehydration of (2R,3R)-2,3-dihydroxy-3-methylpentanoate (2,3-dihydroxy-3-methylvalerate) into 2-oxo-3-methylpentanoate (2-oxo-3-methylvalerate) and of (2R)-2,3-dihydroxy-3-methylbutanoate (2,3-dihydroxyisovalerate) into 2-oxo-3-methylbutanoate (2-oxoisovalerate), the penultimate precursor to L-isoleucine and L-valine, respectively.
  Evidence for the pathway: by sequence model
